MNXR117121: 3-(cyclohexa-1,3-dien-1-yl)-2-oxopropanoate reductase

Reaction: a reduced two electron carrier + 3-(cyclohexa-1,3-dien-1-yl)-2-oxopropanoate = Acceptor + 3-[(1S)-cyclohex-3-en-1-yl)]-2-oxopropanoate
Not balanced or not checked.
Compounds:
- a reduced two electron carrier (MNXM36; metacycM:Donor-H2), H4*, charge 0, SMILES [H][*]([H])([H])[H]
- 3-(cyclohexa-1,3-dien-1-yl)-2-oxopropanoate (MNXM9978; metacycM:CPD-12682), C9H9O3, charge -1, SMILES O=C([O-])C(=O)CC1=CC=CCC1
- Acceptor (MNXM8975; keggC:C00028)
- 3-[(1S)-cyclohex-3-en-1-yl)]-2-oxopropanoate (MNXM9980; metacycM:CPD-12683), C9H11O3, charge -1, SMILES O=C([O-])C(=O)C[C@H]1C=CCCC1

The same reaction in each source database:
- MetaCyc RXN-11723 (3-(cyclohexa-1,3-dien-1-yl)-2-oxopropanoate reductase): 3-(cyclohexa-1,3-dien-1-yl)-2-oxopropanoate + a reduced two electron carrier => 3-[(1S)-cyclohex-3-en-1-yl)]-2-oxopropanoate + an oxidized electron carrier
- ModelSEED rxn22080 (3-(cyclohexa-1,3-dien-1-yl)-2-oxopropanoate reductase; RXN-11723.c): 3-(cyclohexa-1,3-dien-1-yl)-2-oxopropanoate + Donor-H2 = Acceptor + 3-[(1S)-cyclohex-3-en-1-yl)]-2-oxopropanoate
